Pathway figure: Different signaling pathways regulating melanogenesis
Paper: Roles of inflammation factors in melanogenesis. Chuhan Fu, et al. Mol Med Rep. 2020 Mar;21(3):1421-1430. PMC7002987, F1
Text mining of the figure suggests these Homo sapiens genes: HGF, MC1R, MITF

Caption: Different signaling pathways regulating melanogenesis. Upon binding to MCIR and adrenergic receptor respectively, α-MSH and catecholamines activate the PKA pathway by increasing cAMP. Then PKA promotes MITF expression, which controls the expression of melanogenesis-related genes TYR, TRP-1 and TRP-2. Upon binding to ETR and adrenergic receptor respectively, ET-1 and catecholamines activate the PKC pathway to promote the expression of TYR, TRP-1 and TRP-2. Upon binding to c-MET, GM-CSFR, and c-KIT and respectively, HGF, GM-CSF, and SCF activate the MAPK pathway to promote the expression of MITF, which in turn increases the expression of TYR, TRP-1 and TRP-2. In addition, NO in the cytoplasm regulates MITF-driven expression of TYR, TRP-1 and TRP-2 through the guanylate cyclase-cGMP pathway. α-MSH, α-melanocyte-stimulating hormone; MC1R, melanocortin-1 receptor; ET-1, endothelin-1; ETR, ET-receptor; HGF, hepatocyte growth factor; GM-CSF, granulocyte-macrophage colony-stimulating factor; GM-CSFR, granulocyte macrophage colony-stimulating factor receptor; SCF, stem cell factor; AC, adenylate cyclase; cAMP, 3′5′-cyclic adenosine monophosphate; PKA, protein kinase A; c-GMP, cyclic guanosine monophosphate; IP3/DAG, inositol trisphosphate/diacylglycerol; PKC, protein kinase C; MAPK, mitogen activated protein kinase; TYR, tyrosinase; TRP-1, tyrosinase-related protein-1; TRP-2, tyrosinase-related protein-2.
